Organism: Homo sapiens
Source: UniProt location, location

Members (39):
- ABCA4, ARR3, CCDC66, CEP250, CFAP410, CIB2, CRB1, EYS, GNAT1, GNAT2, GRK1, GUCA1A, GUCA1B, IMPG1, LYAR, MAGI2, MAK, NXNL1, OCRL, OPN1SW, PCARE, PDC, PDE6A, PDE6B, PEX6, PIP4K2A, PPEF2, PRCD, PROM1, PRPH2, RCVRN, RD3, RHO, RP1, RP1L1, SAG, SPATA7, VCAN, WDR19

Category: Photoreceptor outer segment